Transcription factor: E2F5 (E2F transcription factor 5)
Species: Homo sapiens
Database: OmniPath curated transcription factor targets

Targets, with the resources that list them (6):
- BRCA1 (BRCA1 DNA repair associated): CollecTRI, DoRothEA, HTRI, HTRIdb; PMID 17106239
- CBX5 (chromobox 5): CollecTRI, ExTRI, NTNU.Curated, SIGNOR; PMID 21374739
- FSHR (follicle stimulating hormone receptor): CollecTRI, DoRothEA, ExTRI, GEREDB, NTNU.Curated, TRRUST; PMID 11883315
- LOXL2 (lysyl oxidase like 2): CollecTRI, DoRothEA, TRRUST; PMID 20012301
- MT1G (metallothionein 1G): CollecTRI, DoRothEA, HTRI, HTRIdb; PMID 15735762
- MYC (MYC proto-oncogene, bHLH transcription factor): CollecTRI, DoRothEA, KEGG, NTNU.Curated, TRRUST; PMID 17132729
